Mir467a-5 (MGI:MGI:3719574)
Organism: Mus musculus
Type: Gene Ontology causal activity model

Annotated activities:
- Mir467a-5 acts causally upstream of or within positive regulation of cell growth [genetic interaction: PMID 21911408]
- Mir467a-5 acts causally upstream of or within cellular response to leukemia inhibitory factor [expression pattern: PMID 20439489]
- Mir467a-5 acts causally upstream of or within sensory perception of sound [expression pattern: PMID 23646144]
- Mir467a-5 acts causally upstream of or within long-term synaptic potentiation [expression pattern: PMID 25858512]
Other statements:
- Mir467a-5 (part of RISC complex) [direct assay: PMID 23185045]